VN1R96P (Homo sapiens): relations recorded in Comparative Toxicogenomics Database

VN1R96P is affected by S-(1,2-dichlorovinyl)-L-cysteine [PMID 35811015]; lipopolysaccharide [PMID 35811015].